Text mining of the figure suggests these Homo sapiens genes: MGA, GNMT, BHMT, MTHFR, HLA-DRB1, CBS

Caption: The solid arrows show enzymatic reactions. Dashed arrows indicate the allosteric regulatory influence of metabolites to enzymes. Red and blue colors indicate activation and inhibition respectively. Besides its role in protein synthesis, methionine is a substrate for the synthesis of S-adenosylmethionine (AdoMet), which is a ubiquitous methyl donor for numerous methyltransferases and is a precursor for polyamine synthesis. A product of the methyltransferase reactions is S-adenosylhomocysteine (AdoHcy), which in turn, is cleaved to adenosine and homocysteine in a reaction catalyzed by S-adenosylhomocysteinase (AHC). Homocysteine can be remethylated to methionine using the methyl group of methyl tetrahydrofolate (MTHF), or betaine, in reactions catalyzed by methionine synthase (MS) and betaine homocysteine methyltransferase (BHMT), respectively. In many tissues, homocysteine is also metabolized via the transsulfuration pathway to generate cysteine, the limiting substrate for synthesis of glutathione (GSH), a major intracellular antioxidant. Enzyme abbreviations: AHC: adenosylhomocysteinase; BHMT: betaine homocysteine S-methyltransferase; CBS: cystathionine β-synthase; GNMT: glycine-N-methyltransferase; MATI, III: methionine adenosyltransferase I, III; MS: methionine synthase; MTHFR: methylenetetrahydrofolate reductase. Metabolite abbreviations: AdoHcy: S-adenosylhomocysteine; AdoMet: S-adenosylmethionine; Hcy: homocysteine; MGA: methyl group acceptor; MTHF: 5-methyltetrahydrofolate; GSH: glutathione.
Paper: An Allosteric Mechanism for Switching between Parallel Tracks in Mammalian Sulfur Metabolism. Tatyana K. Korendyaseva, et al. PLoS Comput Biol. 2008 May;4(5):e1000076. PMC2346559, Figure 1
Pathway figure: An Allosteric Mechanism for Switching between Parallel Tracks in Mammalian Sulfur Metabolism
